Reaction: nitric oxide (MNXM1107902) + NH4(+) (MNXM729302) = nitrous oxide (MNXM738430) + H2O (WATER)
Not balanced or not checked.

The same reaction in each source database:
- KEGG: Nitric oxide + Ammonia <=> Nitrous oxide + H2O
- ModelSEED: NH3 + NO = H2O + Nitrous oxide

Names: R09809; nitric oxide reductase [NAD(P)(+), nitrous oxide-forming]
EC numbers: 1.7.1.14 (nitric oxide reductase [NAD(P)(+), nitrous oxide-forming])
Source identifiers: KEGG R09809, ModelSEED rxn16650
MetaNetX MNXR191376
